Text mining of the figure suggests these Homo sapiens genes: CD4, ITCH, FOXP3, CD28

Caption: Different types of regulatory T cells. The four panels depict the four main types of regulatory T cells that have been characterized so far on the left of each panel, together with an indication of their interaction with antigen presenting cells (APC) on the right. (a) Natural regulatory T cells (Treg) are CD4+CD25+foxP3+ cells that are associated with TGF-β for their generation and some of their functions. They can down-modulate APC by CTLA4 cross-linking of CD80/86 molecules, the induction of indoleamine dioxygenase (IDO) and the catabolism of tryptophan. Th3 cells that make predominantly TGF-β may be similar to these Treg. (b) Anergic T cells are associated with T cell activation in the absence of costimulation and are hyporesponsive to antigen due to the induction of the E3-ubiquitin ligases GRAIL, Itch and cbl-b that cause degradation of the T cell receptor signalling pathway. Anergic cells may suppress by competing for IL-2 and costimulation. (c) Tr1 cells are dependent on IL-10 for their generation, and some of their suppressive functions. They can also modulate the APC via CTLA4, CD80/86 and IDO. (d) The CD8+CD28−foxP3+ suppressor T cell is also associated with an IL-10 rich environment and is able, at least in the human system, to modulate the dendritic antigen presenting cell to express the molecules ILT3 and ILT4 that present to further T cells to induce anergy and CD4+CD25+ Treg cells.
Paper: T cell tolerance induced by therapeutic antibodies. Stephen P Cobbold. Philos Trans R Soc Lond B Biol Sci. 2005 Sep 29;360(1461):1695-1705. PMC1569532, Figure 1
Pathway figure: Different types of regulatory T cells
